1D-myo-inositol 1,4,5,6-tetrakisphosphate(8-) (Homo sapiens): relations recorded in HumanCyc
These relations were computed from reaction records, so a cited paper may support only one of the underlying steps.

1D-myo-inositol 1,4,5,6-tetrakisphosphate(8-) is used to produce 1D-myo-inositol 1,4,5-trisphosphate(6-).